Organism: Orientia tsutsugamushi (strain Boryong) (Rickettsia tsutsugamushi)

Sub-pathway: dUMP from dCTP (dUTP route)
Step 1 of 2: dCTP deaminase, gene dcd (OTBS_2156), UniProt A5CFN1, EC 3.5.4.13
  dCTP + H2O + H(+) = dUTP + NH4(+) [RHEA:22680]
  Evidence for the pathway: by sequence model
Step 2 of 2: Deoxyuridine 5'-triphosphate nucleotidohydrolase, gene dut (OTBS_0580), UniProt A5CD09, EC 3.6.1.23
  dUTP + H2O = dUMP + diphosphate + H(+) [RHEA:10248]
  Cofactors: Mg(2+)
  Evidence for the pathway: by sequence model

Pathway: dUMP biosynthesis (pyrimidine metabolism) in Orientia tsutsugamushi (strain Boryong) (Rickettsia tsutsugamushi).
